Organism: Pseudomonas aeruginosa PAO1
Location: Cytoplasmic Membrane
General function: transport

Protein: probable binding-protein-dependent maltose/mannitol transport protein (PA2340); also called mtlG